Gosr1 (MGI:MGI:1858260)
GO-CAM causal activity model. Organism: Mus musculus.

Annotated activities:
- Gosr1 acts causally upstream of or within endoplasmic reticulum to Golgi vesicle-mediated transport [PMID 15728249]
Other statements:
- Gosr1 (located in Golgi apparatus) [PMID 29437892]
- Gosr1 (located in Golgi membrane) [PMID 10747018]
- Gosr1 (located in Golgi membrane) [PMID 15728249]